# UDP-N-acetylmuramoyl-L-alanyl-D-glutamyl-LL-2,6-diaminopimeloyl-D-alanyl-D-lactate
KEGG compound C20880
Also called: UDP-N-acetylmuramoyl-L-alanyl-gamma-D-glutamyl-LL-2,6-diaminopimeloyl-D-alanyl-D-lactate

Properties
  Formula: C41H64N8O29P2
  Exact mass: 1194.3254
  Mol weight: 1194.93

Pathways
  Vancomycin resistance (map01502)

Cross-references
  PubChem: 254741346
  ChEBI: 176939
